A mathematical model (Eukaryota)

Compartments: cytosol (size 1) GO:0005829; nucleus (size 1) GO:0005634

Species
- gp80: symbol x1; in cytosol; initial 8; fixed; UniProt P22272 Il6ra
- IL6-gp80: symbol x2; in cytosol; initial 0; UniProt P08505 Il6; UniProt P22272 Il6ra
- IL6-gp80-gp130-JAK: symbol x6; in cytosol; initial 0; UniProt P52332 Jak1; UniProt Q6PDI9; UniProt P08505 Il6; UniProt P22272 Il6ra
- gp130-JAK: symbol x5; in cytosol; initial 0; UniProt Q6PDI9; UniProt P52332 Jak1
- (IL6-gp80-gp130-JAK)2: symbol x7; in cytosol; initial 0; UniProt P52332 Jak1; UniProt Q6PDI9; UniProt P08505 Il6; UniProt P22272 Il6ra
- (IL6-gp80-gp130-JAK)_ast2: symbol x8; in cytosol; initial 0; UniProt P52332 Jak1; UniProt Q6PDI9; UniProt P08505 Il6; UniProt P22272 Il6ra
- (IL6-gp80-gp130-JAK)ast2-JAK: symbol x16; in cytosol; initial 0; UniProt P35235 Ptpn11; UniProt P52332 Jak1; UniProt Q6PDI9; UniProt P08505 Il6; UniProt P22272 Il6ra
- SHP2: symbol x15; in cytosol; initial 100; UniProt P35235 Ptpn11
- STAT3C: symbol x9; in cytosol; initial 1000; UniProt P42227 Stat3
- (IL6-gp80-gp130-JAK)ast2-STAT3C: symbol x11; in cytosol; initial 0; UniProt P42227 Stat3; UniProt P52332 Jak1; UniProt Q6PDI9; UniProt P08505 Il6; UniProt P22272 Il6ra
- STAT3Cast: symbol x10; in cytosol; initial 0; UniProt P42227 Stat3
- (IL6-gp80-gp130-JAK)ast2-STAT3Cast: symbol x12; in cytosol; initial 0; UniProt P42227 Stat3; UniProt P52332 Jak1; UniProt Q6PDI9; UniProt P08505 Il6; UniProt P22272 Il6ra
- SOCS3: symbol x29; in cytosol; initial 0; UniProt O35718 Socs3
- (IL6-gp80-gp130-JAK)ast2-SOCS3: symbol x30; in cytosol; initial 0; UniProt O35718 Socs3; UniProt P52332 Jak1; UniProt Q6PDI9; UniProt P08505 Il6; UniProt P22272 Il6ra
- (IL6-gp80-gp130-JAK)ast2-SHP2ast: symbol x39; in cytosol; initial 0; UniProt P35235 Ptpn11; UniProt P52332 Jak1; UniProt Q6PDI9; UniProt P08505 Il6; UniProt P22272 Il6ra
- SHP2ast: symbol x46; in cytosol; initial 0; UniProt P35235 Ptpn11
- (IL6-gp80-gp130-JAK)ast2-SHP2ast-Grb2: symbol x40; in cytosol; initial 0; UniProt Q60631 Grb2; UniProt P35235 Ptpn11; UniProt P52332 Jak1; UniProt Q6PDI9; UniProt P08505 Il6; UniProt P22272 Il6ra
- SHP2ast-Grb2: symbol x45; in cytosol; initial 0; UniProt Q60631 Grb2; UniProt P35235 Ptpn11
- (IL6-gp80-gp130-JAK)ast2-SHP2-Grb2: symbol x41; in cytosol; initial 0; UniProt Q60631 Grb2; UniProt P35235 Ptpn11; UniProt P52332 Jak1; UniProt Q6PDI9; UniProt P08505 Il6; UniProt P22272 Il6ra
- SHP2ast-Grb2-SOS: symbol x44; in cytosol; initial 0; UniProt Q60631 Grb2; UniProt P35235 Ptpn11
- PP1-STAT3Cast: symbol x18; in cytosol; initial 0; UniProt P42227 Stat3
- PP1: symbol x17; in cytosol; initial 50
- STAT3C-STAT3Cast: symbol x14; in cytosol; initial 0; UniProt P42227 Stat3
- STAT3N: symbol x22; in nucleus; initial 0; UniProt P42227 Stat3
- (IL6-gp80-gp130-JAK)ast2-STAT3C-SOCS3-SHP2: symbol x32; in cytosol; initial 0; UniProt O35718 Socs3; UniProt P42227 Stat3; UniProt P35235 Ptpn11; UniProt P52332 Jak1; UniProt Q6PDI9; UniProt P08505 Il6; UniProt P22272 Il6ra
- STAT3Cast-STAT3Cast: symbol x13; in cytosol; initial 0; UniProt P42227 Stat3
- STAT3Nast-STAT3Nast: symbol x20; in nucleus; initial 0; UniProt P42227 Stat3
- STAT3Nast: symbol x21; in nucleus; initial 0; UniProt P42227 Stat3
- PP2: symbol x23; in nucleus; initial 60
- PP2-STAT3Nast-STAT3Nast: symbol x27; in nucleus; initial 0; UniProt P42227 Stat3
- STAT3N-STAT3Nast: symbol x24; in nucleus; initial 0; UniProt P42227 Stat3
- Mrna-SOCS3N: symbol x25; in nucleus; initial 0
- Grb2: symbol x34; in cytosol; initial 85; UniProt Q60631 Grb2
- Ras-GDP: symbol x36; in cytosol; initial 19000; UniProt Q61411 Hras
- (IL6-gp80-gp130-JAK)ast2-SHP2ast-Grb2-SOS-Ras-GDP: symbol x42; in cytosol; initial 0; UniProt Q62245 Sos1; UniProt Q61411 Hras; UniProt Q60631 Grb2; UniProt P35235 Ptpn11; UniProt P52332 Jak1; UniProt Q6PDI9; UniProt P08505 Il6; UniProt P22272 Il6ra
- Ras-GTP: symbol x37; in cytosol; initial 0; UniProt Q61411 Hras
- Raf: symbol x47; in cytosol; initial 67; UniProt Q99N57 Raf1
- Raf-Ras-GTP: symbol x48; in cytosol; initial 0; UniProt Q61411 Hras
- Rafast-Phosp1: symbol x52; in cytosol; initial 0; UniProt Q99N57 Raf1
- Rafast: symbol x51; in cytosol; initial 0; UniProt Q99N57 Raf1
- Phosp1: symbol x50; in cytosol; initial 67
- MEK: symbol x53; in cytosol; initial 41667; UniProt Q3TMJ8
- MEK-Rafast: symbol x54; in cytosol; initial 0; UniProt Q3TMJ8; UniProt Q99N57 Raf1
- MEK-P: symbol x55; in cytosol; initial 0; UniProt Q3TMJ8
- MEK-P-Phosp2: symbol x60; in cytosol; initial 0; UniProt Q3TMJ8
- Phosp2: symbol x59; in cytosol; initial 67
- MEK-PP: symbol x57; in cytosol; initial 0; UniProt Q3TMJ8
- ERK: symbol x61; in cytosol; initial 35000; UniProt P63085 Mapk1
- ERK-MEK-PP: symbol x62; in cytosol; initial 0; UniProt P63085 Mapk1; UniProt Q3TMJ8
- ERK-P: symbol x63; in cytosol; initial 0; UniProt P63085 Mapk1
- ERK-PP: symbol x65; in cytosol; initial 0; UniProt P63085 Mapk1
- ERK-P-Phosp3: symbol x68; in cytosol; initial 0; UniProt P63085 Mapk1
- SOS: symbol x35; in cytosol; initial 34; UniProt Q62245 Sos1
- PP2-STAT3Nast: symbol x28; in nucleus; initial 0; UniProt P42227 Stat3
- (IL6-gp80-gp130-JAK)ast2-STAT3C-SOCS3: symbol x31; in cytosol; initial 0; UniProt O35718 Socs3; UniProt P52332 Jak1; UniProt Q6PDI9; UniProt P08505 Il6; UniProt P22272 Il6ra
- MEK-P-Rafast: symbol x56; in cytosol; initial 0; UniProt Q3TMJ8; UniProt Q99N57 Raf1
- (IL6-gp80-gp130-JAK)ast2-SHP2ast-Grb2-SOS-Ras-GTP: symbol x43; in cytosol; initial 0; UniProt Q62245 Sos1; UniProt Q61411 Hras; UniProt Q60631 Grb2; UniProt P35235 Ptpn11; UniProt P52332 Jak1; UniProt Q6PDI9; UniProt P08505 Il6; UniProt P22272 Il6ra
- gp130: symbol x3; in cytosol; initial 0.8; fixed; UniProt Q6PDI9
- MEK-PP-Phosp2: symbol x58; in cytosol; initial 0; UniProt Q3TMJ8
- JAK: symbol x4; in cytosol; initial 12; UniProt P52332 Jak1
- Mrna-SOCS3C: symbol x26; in nucleus; initial 0
- Ras-GTPast: symbol x49; in cytosol; initial 0; UniProt Q61411 Hras
- (IL6-gp80-gp130-JAK)ast2-STAT3C-SHP2: symbol x33; in cytosol; initial 0; UniProt P42227 Stat3; UniProt P35235 Ptpn11; UniProt P52332 Jak1; UniProt Q6PDI9; UniProt P08505 Il6; UniProt P22272 Il6ra
- ERK-P-MEK-PP: symbol x64; in cytosol; initial 0; UniProt P63085 Mapk1; UniProt Q3TMJ8
- PP1-STAT3Cast-STAT3Cast: symbol x19; in cytosol; initial 0; UniProt P42227 Stat3
- Grb2-SOS: symbol x38; in cytosol; initial 0; UniProt Q62245 Sos1; UniProt Q60631 Grb2
- Phosp3: symbol x66; in cytosol; initial 16667
- ERK-PP-Phosp3: symbol x67; in cytosol; initial 0; UniProt P63085 Mapk1

Reactions
1. IL6-gp80 complex formation: (nothing) => IL6-gp80
   modifier: gp80 (raises the rate)
   rate = cytosol * kf0 * x1 * IL6
   GO:0005515
2. IL6-gp80 complex dissociation: IL6-gp80 => (nothing)
   rate = cytosol * kr0 * x2
   GO:0043624
3. IL6-gp80-gp130-JAK dissociation: IL6-gp80-gp130-JAK => gp130-JAK + IL6-gp80
   rate = cytosol * (kr2 * x6 - kf2 * x2 * x5)
   GO:0043624
4. gp130-JAK complex formation: JAK => gp130-JAK
   modifier: gp130 (raises the rate)
   rate = cytosol * (kf1 * x3 * x4 - kr1 * x5)
   GO:0005515
5. IL6-gp80-gp130-JAK dimerization: 2 IL6-gp80-gp130-JAK => (IL6-gp80-gp130-JAK)2
   rate = cytosol * kf3 * x6^2
   GO:0042803
6. IL6-gp80-gp130-JAK dimer dissociation: (IL6-gp80-gp130-JAK)2 => 2 IL6-gp80-gp130-JAK
   rate = cytosol * kr3 * x7
   GO:0043624
7. IL6-gp80-gp130-JAK dimer phosphorylation: (IL6-gp80-gp130-JAK)2 => (IL6-gp80-gp130-JAK)_ast2
   rate = cytosol * k4 * x7
   EC 2.7.10.2, GO:0004713
8. IL6-gp80-gp130-JAK dimer-SHP2 dissociation: (IL6-gp80-gp130-JAK)ast2-JAK => SHP2 + (IL6-gp80-gp130-JAK)2
   rate = cytosol * k10 * x16
   EC 3.1.3.48, GO:0043624
9. IL6-gp80-gp130-JAK -STAT3C complex formation: STAT3C + (IL6-gp80-gp130-JAK)_ast2 => (IL6-gp80-gp130-JAK)ast2-STAT3C
   rate = cytosol * (kf5 * x8 * x9 - kr5 * x11)
   GO:0046983
10. IL6-gp80-gp130-JAK -STAT3C dissociation: (IL6-gp80-gp130-JAK)ast2-STAT3C => STAT3Cast + (IL6-gp80-gp130-JAK)_ast2
   rate = cytosol * k6 * x11
   EC 2.7.10.2, GO:0043624, GO:0004713
11. IL6-gp80-gp130-JAK-STAT3Cast complex formation: STAT3Cast + (IL6-gp80-gp130-JAK)_ast2 <=> (IL6-gp80-gp130-JAK)ast2-STAT3Cast
   rate = cytosol * (kf7 * x8 * x10 - kr7 * x12)
   GO:0043623
12. IL6-gp80-gp130-JAK -SHP2 complex formation: SHP2 + (IL6-gp80-gp130-JAK)_ast2 <=> (IL6-gp80-gp130-JAK)ast2-JAK
   rate = cytosol * (kf9 * x8 * x15 - kr9 * x16)
   GO:0005515
13. IL6-gp80-gp130-JAK -SOCS3 complex formation: SOCS3 + (IL6-gp80-gp130-JAK)_ast2 <=> (IL6-gp80-gp130-JAK)ast2-SOCS3
   rate = cytosol * (kf21 * x29 * x8 - kr21 * x30)
   GO:0005515
14. IL6-gp80-gp130-JAK -SHP2 dimer dissociation: (IL6-gp80-gp130-JAK)ast2-SHP2ast <=> SHP2ast + (IL6-gp80-gp130-JAK)_ast2
   rate = cytosol * (kf37 * x39 - kr37 * x8 * x46)
   GO:0043624
15. IL6-gp80-gp130-JAK SHP2 Grb2 dissociation: (IL6-gp80-gp130-JAK)ast2-SHP2ast-Grb2 <=> SHP2ast-Grb2 + (IL6-gp80-gp130-JAK)_ast2
   rate = cytosol * (kf39 * x40 - kr39 * x45 * x8)
   GO:0043624
16. IL6-gp80-gp130-JAK-SHP2-Grb2-SOS dissociation: (IL6-gp80-gp130-JAK)ast2-SHP2-Grb2 <=> SHP2ast-Grb2-SOS + (IL6-gp80-gp130-JAK)_ast2
   rate = cytosol * (kf32 * x41 - kr32 * x44 * x8)
   EC 2.7.10.2, GO:0043624, GO:0004713
17. PP1-STAT3Cast dissociation: PP1-STAT3Cast => PP1 + STAT3C
   rate = cytosol * k12 * x18
   GO:0032516
18. STAT3C dimerization: STAT3Cast + STAT3C <=> STAT3C-STAT3Cast
   rate = cytosol * (kf13 * x9 * x10 - kr13 * x14)
   GO:0046983
19. STAT3N transport: STAT3N => STAT3C
   rate = nucleus * k17 * x22
   GO:0006611
20. IL6-gp80-gp130-JAK-SOCS2-STAT3C complex formation: (IL6-gp80-gp130-JAK)ast2-SOCS3 + STAT3C <=> (IL6-gp80-gp130-JAK)ast2-STAT3C-SOCS3
   rate = cytosol * (kf5 * x9 * x30 - kr5 * x31)
   GO:0005515
21. IL6-gp80-gp130-JAK-STAT3C-SOCS3-SHP2 dissociation: (IL6-gp80-gp130-JAK)ast2-STAT3C-SOCS3-SHP2 => SOCS3 + SHP2 + STAT3C + (IL6-gp80-gp130-JAK)2
   rate = cytosol * k10 * x32
   EC 3.1.3.48, GO:0043624
22. STAT3C dimerization: STAT3Cast <=> 0.5 STAT3Cast-STAT3Cast
   rate = cytosol * (2 * kf8 * x10^2 - 2 * kr8 * x13)
   GO:0046983
23. IL6-gp80-gp130-JAK STAT3Cast complex formation: PP1 + STAT3Cast <=> PP1-STAT3Cast
   rate = cytosol * (kf11 * x10 * x17 - kr11 * x18)
   GO:0005515
24. PP1-STAT3C dimer complex formation: PP1 + STAT3Cast-STAT3Cast <=> PP1-STAT3Cast-STAT3Cast
   rate = cytosol * (kf11 * x13 * x17 - kr11 * x19)
   GO:0005515
25. STAT3C dimer phosphorylation: STAT3Cast-STAT3Cast => STAT3Nast-STAT3Nast
   rate = cytosol * k14 * x13
   GO:0000060
26. PP1-STAT3C dimer dissociation: PP1-STAT3Cast-STAT3Cast => PP1 + STAT3C-STAT3Cast
   rate = cytosol * k12 * x19
   GO:0032516
27. Complex formation: (IL6-gp80-gp130-JAK)ast2-STAT3C-SOCS3 + SHP2 => (IL6-gp80-gp130-JAK)ast2-STAT3C-SOCS3-SHP2
   rate = cytosol * (kf9 * x15 * x31 - kr9 * x32)
   GO:0005515
28. SHP2 dephosphorylation: SHP2ast => SHP2
   rate = cytosol * Vm * x46 / (Km + x46)
   GO:0016311
29. IL6-gp80-gp130-JAK-SHP2 phosphorylation: (IL6-gp80-gp130-JAK)ast2-JAK <=> (IL6-gp80-gp130-JAK)ast2-SHP2ast
   rate = cytosol * (kf34 * x16 - kr34 * x39)
   EC 2.7.10.2, GO:0004713
30. STAT3N dimer dissociation: STAT3Nast-STAT3Nast <=> 2 STAT3Nast
   rate = nucleus * (kr8 * x20 - kf8 * x21^2)
   GO:0043624
31. PP2-STAT3N dimer complex formation: PP2 + STAT3Nast-STAT3Nast <=> PP2-STAT3Nast-STAT3Nast
   rate = nucleus * (kf15 * x23 * x20 - kr15 * x27)
   GO:0005515
32. PP2-STAT3N complex formation: PP2 + STAT3Nast <=> PP2-STAT3Nast
   rate = nucleus * (kf15 * x23 * x21 - kr15 * x28)
   GO:0005515
33. STAT3N dimer dissociation: STAT3N-STAT3Nast <=> STAT3N + STAT3Nast
   rate = nucleus * (kr13 * x24 - kf13 * x21 * x22)
   GO:0043624
34. PP2-STAT3N dissociation: PP2-STAT3Nast => PP2 + STAT3N
   rate = nucleus * k16 * x28
   GO:0043624, GO:0032516
35. PP2-STAT3N dimer dissociation: PP2-STAT3Nast-STAT3Nast => STAT3N-STAT3Nast + PP2
   rate = nucleus * k16 * x27
   GO:0043624, GO:0032516
36. SOCS3N transcription: (nothing) => Mrna-SOCS3N
   modifier: STAT3Nast-STAT3Nast (raises the rate)
   rate = nucleus * k18a * x20 / (k18b + x20)
   GO:0006351
37. SOCS3 mRNA translocation: Mrna-SOCS3N => Mrna-SOCS3C
   rate = nucleus * k19 * x25
   GO:0006611
38. SOCS3 mRNA degradation: Mrna-SOCS3C => (nothing)
   rate = nucleus * k22 * x26
   GO:0006402
39. SOCS3 translation: (nothing) => SOCS3
   modifier: Mrna-SOCS3C (raises the rate)
   rate = nucleus * k20 * x26
   GO:0006412
40. SOCS3 degradation: SOCS3 => (nothing)
   rate = cytosol * k23 * x29
   GO:0030163
41. Complex dissociation: (IL6-gp80-gp130-JAK)ast2-STAT3C-SOCS3-SHP2 => (IL6-gp80-gp130-JAK)ast2-STAT3C-SHP2 + SOCS3
   rate = cytosol * k23 * x32
   GO:0043624
42. SHP2-Grb2 complex formation: SHP2ast + Grb2 <=> SHP2ast-Grb2
   rate = cytosol * (kf38 * x34 * x46 - kr38 * x45)
   GO:0005515
43. Grb2-SOS dissociation: Grb2-SOS <=> SOS + Grb2
   rate = cytosol * (kf35 * x38 - kr35 * x34 * x35)
   GO:0043624
44. Complex formation: (IL6-gp80-gp130-JAK)ast2-SHP2ast + Grb2 <=> (IL6-gp80-gp130-JAK)ast2-SHP2ast-Grb2
   rate = cytosol * (kf24 * x39 * x34 - kr24 * x40)
   GO:0005515
45. Complex formation: (IL6-gp80-gp130-JAK)ast2-SHP2ast-Grb2 + SOS <=> (IL6-gp80-gp130-JAK)ast2-SHP2-Grb2
   rate = cytosol * (kf25 * x35 * x40 - kr25 * x41)
   GO:0005515
46. SHP2Grb2-SOS complex formation: SHP2ast-Grb2 + SOS <=> SHP2ast-Grb2-SOS
   rate = cytosol * (kf40 * x35 * x45 - kr40 * x44)
   GO:0005515
47. Complex formation: (IL6-gp80-gp130-JAK)ast2-SHP2-Grb2 + Ras-GDP <=> (IL6-gp80-gp130-JAK)ast2-SHP2ast-Grb2-SOS-Ras-GDP
   rate = cytosol * (kf26 * x36 * x41 - kr26 * x42)
   GO:0005515
48. Complex dissociation: (IL6-gp80-gp130-JAK)ast2-SHP2ast-Grb2-SOS-Ras-GTP <=> (IL6-gp80-gp130-JAK)ast2-SHP2-Grb2 + Ras-GDP
   rate = cytosol * (kf31 * x43 - kr31 * x36 * x41)
   GO:0043624
49. Complex dissociation: (IL6-gp80-gp130-JAK)ast2-SHP2ast-Grb2-SOS-Ras-GDP <=> (IL6-gp80-gp130-JAK)ast2-SHP2-Grb2 + Ras-GTP
   rate = cytosol * (kf27 * x42 - kr27 * x37 * x41)
   GO:0032856
50. Ras-GTP-Raf complex formation: Raf + Ras-GTP <=> Raf-Ras-GTP
   rate = cytosol * (kf28 * x37 * x47 - kr28 * x48)
   GO:0005515
51. Complex formation: (IL6-gp80-gp130-JAK)ast2-SHP2ast + Grb2-SOS <=> (IL6-gp80-gp130-JAK)ast2-SHP2-Grb2
   rate = cytosol * (kf41 * x38 * x39 - kr41 * x41)
   GO:0043623
52. SHP2-Grb2-SOS dissociation: SHP2ast-Grb2-SOS <=> SHP2ast + Grb2-SOS
   rate = cytosol * (kf33 * x44 - kr33 * x38 * x46)
   GO:0043623
53. Complex formation: Ras-GTPast + (IL6-gp80-gp130-JAK)ast2-SHP2-Grb2 <=> (IL6-gp80-gp130-JAK)ast2-SHP2ast-Grb2-SOS-Ras-GTP
   rate = cytosol * (kf30 * x49 * x41 - kr30 * x43)
   GO:0043623
54. Raf-Phosp1 dissociation: Rafast-Phosp1 => Raf + Phosp1
   rate = cytosol * k43 * x52
   GO:0032516
55. Raf-Ras-GTP dissociation: Raf-Ras-GTP <=> Rafast + Ras-GTPast
   rate = cytosol * (kf29 * x48 - kr29 * x49 * x51)
   GO:0005515
56. Raf-Phosp1 complex formation: Rafast + Phosp1 <=> Rafast-Phosp1
   rate = cytosol * (kf42 * x50 * x51 - kr42 * x52)
   GO:0005515
57. MEK-Raf complex formation: MEK + Rafast <=> MEK-Rafast
   rate = cytosol * (kf44 * x51 * x53 - kr44 * x54)
   GO:0005515
58. MEK-Raf complex dissociation: MEK-Rafast => MEK-P + Rafast
   rate = cytosol * k45 * x54
   EC 2.7.11.1, GO:0004672
59. MEK-P-Raf complex formation: MEK-P + Rafast <=> MEK-P-Rafast
   rate = cytosol * (kf46 * x55 * x51 - kr46 * x56)
   GO:0005515
60. MEK-P-Phosp2 dissociation: MEK-P-Phosp2 => Phosp2 + MEK
   rate = cytosol * k51 * x60
   GO:0032516
61. MEK-PP-Phosp2 dissociation: MEK-PP-Phosp2 => Phosp2 + MEK-P
   rate = cytosol * k49 * x58
   GO:0032516
62. MEK-P-Phosp2 complex formation: Phosp2 + MEK-P <=> MEK-P-Phosp2
   rate = cytosol * (kf50 * x55 * x59 - kr50 * x60)
   GO:0005515
63. MEK-P-Raf complex dissociation: MEK-P-Rafast => Rafast + MEK-PP
   rate = cytosol * k47 * x56
   EC 2.7.11.1, GO:0004672
64. MEK-PP-Phosp2 complex formation: Phosp2 + MEK-PP <=> MEK-PP-Phosp2
   rate = cytosol * (kf48 * x57 * x59 - kr48 * x58)
   GO:0005515
65. ERK-MEK-PP complex formation: ERK + MEK-PP <=> ERK-MEK-PP
   rate = cytosol * (kf52 * x57 * x61 - kr52 * x62)
   GO:0005515
66. ERK-MEK-PP complex dissociation: ERK-MEK-PP => ERK-P + MEK-PP
   rate = cytosol * k53 * x62
   EC 2.7.12.2, GO:0004708
67. ERK-P-MEK-PP complex dissociation: ERK-P-MEK-PP <=> ERK-P + MEK-PP
   rate = cytosol * (kr54 * x64 - kf54 * x57 * x63)
   GO:0043624
68. ERK-PP formation: ERK-P-MEK-PP => ERK-PP + MEK-PP
   rate = cytosol * k55 * x64
   EC 2.7.12.2, GO:0004708
69. ERK-P-Phosp3 complex dissociation: ERK-P-Phosp3 => Phosp3 + ERK
   rate = cytosol * k59 * x68
   GO:0043624, GO:0032516
70. ERK-PP-Phosp3 dissociation: ERK-PP-Phosp3 => Phosp3 + ERK-P
   rate = cytosol * k57 * x67
   GO:0043624, GO:0032516
71. ERK-P-Phosp3 formation: Phosp3 + ERK-P <=> ERK-P-Phosp3
   rate = cytosol * (kf58 * x63 * x66 - kr58 * x68)
   GO:0005515
72. ERK-PP-Phosp3 formation: Phosp3 + ERK-PP <=> ERK-PP-Phosp3
   rate = cytosol * (kf56 * x65 * x66 - kr56 * x67)
   GO:0005515

Parameters
IL6 = 0.38; kf0 = 0.1; kr0 = 0.05; kf1 = 0.1; kr1 = 0.05; kf2 = 0.02; kr2 = 0.02; kf3 = 0.04; kr3 = 0.2; k4 = 0.005; k10 = 0.003; kf5 = 0.008
kr5 = 0.8; k6 = 0.4; kf7 = 0.005; kr7 = 0.5; kf9 = 0.001; kr9 = 0.2; kf21 = 0.02; kr21 = 0.1; kf37 = 0.3; kr37 = 0.0009; kf39 = 0.3; kr39 = 0.0009
kf32 = 0.1; kr32 = 0.000245; k12 = 0.003; kf13 = 2e-07; kr13 = 0.2; k17 = 0.05; kf8 = 0.02; kr8 = 0.1; kf11 = 0.001; kr11 = 0.2; k14 = 0.005; Vm = 1.7
Km = 340; kf34 = 6; kr34 = 0.06; kf60 = 0.5; kr60 = 0.005; kf15 = 0.001; kr15 = 0.2; kf61 = 0.2; kr61 = 2e-07; k16 = 0.005; k18a = 0.01; k18b = 400
k19 = 0.001; k22 = 0.0005; k20 = 0.01; k23 = 0.0005; kf38 = 0.01; kr38 = 0.55; kf35 = 0.0015; kr35 = 0.0045; kf24 = 0.01; kr24 = 0.55; kf25 = 0.01; kr25 = 0.0214
kf40 = 0.03; kr40 = 0.064; kf26 = 0.015; kr26 = 1.3; kf31 = 0.023; kr31 = 0.00022; kf27 = 0.5; kr27 = 0.0001; kf28 = 0.001; kr28 = 0.0053; kf41 = 0.03; kr41 = 0.0429
kf33 = 0.3; kr33 = 0.021; kf30 = 0.0079; kr30 = 0.4; k43 = 1; kf29 = 1; kr29 = 0.0007; kf42 = 0.0717; kr42 = 0.2; kf44 = 0.011; kr44 = 0.001833; k45 = 3.5
kf46 = 0.011; kr46 = 0.001833; k51 = 0.058; k49 = 0.058; kf50 = 0.00025; kr50 = 0.5; k47 = 2.9; kf48 = 0.0143; kr48 = 0.8; kf52 = 0.00011; kr52 = 0.033; k53 = 16
kr54 = 0.033; kf54 = 0.00011; k55 = 6.7; k59 = 0.3; k57 = 0.27; kf58 = 0.005; kr58 = 0.5; kf56 = 0.014; kr56 = 0.6

This is Singh2006_IL6_Signal_Transduction (BioModels BIOMD0000000151).

Organism: Eukaryota
Publication: PMID 16752369
Annotated as: GO:0000165, GO:0007259, KEGG mmu04010, KEGG mmu04630, GO:0070102

The model reproduces Fig 2 , Fig3A and Fig 3B of the paper. The ODE for x1(gp180) and x3 (gp 130) is wrong and the authors have communicated to the curator that the species ought to have a constant value. There are a few other differences from the paper and these were made in consultation with the authors. Model was successfully tested on MathSBML.